Organism: Homo sapiens

Regulation collected from pathway and interaction resources:
- IL21 (Interleukin-21) activates [this gene product] [CellCall, CellTalkDB, Fantom5, Guide2Pharma, HINT, HPMR, HPRD, KEGG, Ramilowski2015, SIGNOR, STRING, SignaLink3, UniProt, Wang, connectomeDB2020, iTALK; PMID 1141862311418620, 11418623, 22235133, 37339051, 16424177, 18988627, 21071413, 23331499]
- JAK1 (Tyrosine-protein kinase JAK1) acts on [this gene product] [HINT, HPRD, InnateDB, PhosphoPoint; PMID 11016959, 11418623]
- IL22 (Interleukin-22) acts on [this gene product] [CellCall, CellTalkDB, Fantom5, STRING, iTALK; PMID 15546387]
- IL4 (Interleukin-4) acts on [this gene product] [CellCall, Cellinker; PMID 21058223]
- Signalling regulators without a cited paper, each inhibits [this gene product]: CBL, CBLB, CBLC, PTPN6, SOCS1, SOCS2, SOCS3, SOCS4, SOCS5, SOCS7 [Wang]
- AR (Androgen receptor) regulates transcription of [this gene product] [HTRIdb; PMID 20610535]
- FOSB+JUN complex induces transcription of [this gene product] [ExTRI, NTNU.Curated; PMID 19617351]
- FOSB+JUNB complex induces transcription of [this gene product] [ExTRI, NTNU.Curated; PMID 19617351]
- FOSB+JUND complex induces transcription of [this gene product] [ExTRI, NTNU.Curated; PMID 19617351]
- FOSL1+JUN complex induces transcription of [this gene product] [ExTRI, NTNU.Curated; PMID 19617351]
- FOSL1+JUNB complex induces transcription of [this gene product] [ExTRI, NTNU.Curated; PMID 19617351]
- FOSL1+JUND complex induces transcription of [this gene product] [ExTRI, NTNU.Curated; PMID 19617351]
- FOSL2+JUN complex induces transcription of [this gene product] [ExTRI, NTNU.Curated; PMID 19617351]
- FOSL2+JUNB complex induces transcription of [this gene product] [ExTRI, NTNU.Curated; PMID 19617351]
- FOSL2+JUND complex induces transcription of [this gene product] [ExTRI, NTNU.Curated; PMID 19617351]
- FOS+JUN complex induces transcription of [this gene product] [ExTRI, NTNU.Curated; PMID 19617351]
- FOS+JUNB complex induces transcription of [this gene product] [ExTRI, NTNU.Curated; PMID 19617351]
- FOS+JUND complex induces transcription of [this gene product] [ExTRI, NTNU.Curated; PMID 19617351]
- JUN complex induces transcription of [this gene product] [ExTRI, NTNU.Curated; PMID 19617351]
- JUN (Transcription factor Jun) induces transcription of [this gene product] [NTNU.Curated; PMID 19617351]
- JUNB complex induces transcription of [this gene product] [ExTRI, NTNU.Curated; PMID 19617351]
- JUNB+JUND complex induces transcription of [this gene product] [ExTRI, NTNU.Curated; PMID 19617351]
- JUND complex induces transcription of [this gene product] [ExTRI, NTNU.Curated; PMID 19617351]
- JUN+JUNB complex induces transcription of [this gene product] [ExTRI, NTNU.Curated; PMID 19617351]
- JUN+JUND complex induces transcription of [this gene product] [ExTRI, NTNU.Curated; PMID 19617351]
- SP1 (Transcription factor Sp1) induces transcription of [this gene product] [ENCODE-distal, ExTRI, HTRI, HTRIdb, NTNU.Curated, DoRothEA confidence D; PMID 16260592]
- hsa-miR-30a-5p targets the mRNA of [this gene product] [miRTarBase; PMID 27006279]
- Binding partners, no direction known: IL2RG [HINT, Wang; PMID 37339051]

Intercellular roles and location: cell surface, extracellular, intracellular, plasma membrane, plasma membrane transmembrane, receptor, transmembrane
SignaLink pathways: JAK/STAT

Target: IL21R
Identifier: Q9HBE5
Protein name: Interleukin-21 receptor